HNRNPD (Homo sapiens): relations recorded in Comparative Toxicogenomics Database
This database curates links between chemicals and genes. Its gene-to-gene pairs are inferred by rule, often only because both genes are linked to the same chemical, so the cited papers may not show a direct effect.

HNRNPD changes the state of CHUK [PMID 21135123]; IKBKB [PMID 21135123]; MAPKAPK2 [PMID 21135123]; NFKBIA [PMID 21135123].
HNRNPD controls expression of CCL20 [PMID 21135123]; CCR7 [PMID 21135123]; CXCL3 [PMID 21135123]; CXCL8 [PMID 21135123]; IL10 [PMID 21135123]; IL1A [PMID 21135123]; IL1B [PMID 21135123]; IL1R1 [PMID 21135123]; IL36G [PMID 21135123]; TNF [PMID 21135123].
HNRNPD has its expression controlled by FGF2 [PMID 37664457]; NOG [PMID 27188386]; TGFB1 [PMID 20864298].
HNRNPD has its state changed by ABCB1 [PMID 25728017, 28903495]; ALAD [PMID 16341691, 19515364, 20510440, 28903495, 30025905, 30081045]; ALDH2 [PMID 28212632, 28903495]; BACH1 [PMID 28903495, 36096218]; FLG [PMID 28525834, 31745603]; GCLM [PMID 25728017, 28903495]; GSTT1 [PMID 25728017, 28903495]; HECTD4 [PMID 28212632, 28903495]; MT2A [PMID 22005883, 28903495]; MYL2 [PMID 28212632, 28903495]; OGA; SLC11A2 [PMID 25483413, 28903495]; SLC4A7 [PMID 17687451, 28903495]; STIM1 [PMID 24953315, 28903495]; TRPC1 [PMID 24953315, 28903495]; UGT2B15 [PMID 31745603, 33113465]; VDR [PMID 19515364, 20692022, 23433214, 28903495].
HNRNPD is affected by (-)-demecolcine [PMID 23649840]; (Z)-3-butylidenephthalide [PMID 23770345]; 14-Deoxy-11,12-didehydroandrographolide [PMID 22101062]; 2,2',4,4'-Tetrabromodiphenyl ether [PMID 19095052]; 2,4-dibromophenyl 2,4,6-tribromophenyl ether [PMID 31675489]; 2-amino-14,16-dimethyloctadecan-3-ol [PMID 32044396]; 3',5'-cyclic UMP; Bisphenol B [PMID 34186270]; CGP 52608 [PMID 28238834]; Copper [PMID 20971185]; FR900359 [PMID 37730182]; N-methyl-4-phenylpyridinium [PMID 24810058]; Selenium [PMID 19244175]; Vincristine [PMID 23649840]; aristolochic acid A [PMID 33212167]; artenimol; atrazine [PMID 22378314, 25929836]; benzatropine [PMID 34122009]; benzo[a]pyrene [PMID 20064835, 20097212, 21632981, 22316170, 26238291]; benzo[a]pyrene diol epoxide I [PMID 20382639]; bisphenol A [PMID 25047013, 29275510, 30903817, 31675489, 33221593, 33670352]; bisphenol F [PMID 34186270]; butanal [PMID 26079696]; cadmium sulfate [PMID 18654764]; caffeine [PMID 35688186].
HNRNPD is affected by carbamazepine [PMID 24752500]; cisplatin [PMID 21858171, 27392435]; clozapine [PMID 34122009]; cobalt dichloride [PMID 18654764, 19320972, 19376846]; coumarin [PMID 35688186]; curcumin [PMID 17999991]; cyclosporin A [PMID 25562108]; diclofenac [PMID 24752500]; disodium selenite [PMID 18175754]; dorsomorphin [PMID 27188386]; enzyme inhibitor [PMID 23301498]; ethyl methanesulfonate [PMID 23649840]; formaldehyde [PMID 20655997, 23649840]; glycidyl methacrylate [PMID 36641056]; hydrogen peroxide [PMID 20044591]; irinotecan [PMID 18927307]; ivermectin [PMID 32959892]; lead(0) [PMID 28903495]; lead(II) chloride [PMID 18654764]; methyl methanesulfonate [PMID 23649840]; methylmercury chloride [PMID 28001369]; methylparaben [PMID 31745603]; paracetamol [PMID 17562736, 21420995, 26497421, 29067470, 33387578]; phenylmercury acetate [PMID 26272509, 27188386]; piroxicam [PMID 21858171].
HNRNPD is affected by quercetin [PMID 21632981, 35688186]; quinoline [PMID 18645022]; ribonucleotide; sirolimus [PMID 17603996]; sodium arsenite [PMID 28595984, 29319823]; trichostatin A [PMID 28542535]; urethane [PMID 28818685]; valproic acid [PMID 23179753, 25979313, 27188386, 28001369]; vorinostat [PMID 27188386].
HNRNPD is in a complex with RORA.